Cell shape

Organism: Bacillus subtilis 168
Source: SubtiWiki functional category

Genes and their functions:
- cwlO (BSU_34800): cell wall synthesis, cell elongation
   product: endopeptidase-type autolysin
   reaction: cleaves the peptide bond between D-Glu (position 2 in the peptioglycan peptide) and m-diamino pimelic acid (position 3) [PMID 18266855]; degradation of gamma-polyglutamic acid [PMID 29458655]
   effectors: cwlO requires activation by ftsE-ftsX [PMID 23869552, 23855774]; activity requires functional mbl [PMID 23869552]; both enzymatic activities are inhibited by interaction with iseA [PMID 29458655]
   localization: extracellular (signal peptide) [PMID 18957862]; localizes to the outer lateral sidewall of the cell (via the N-terminal domain) [PMID 22139507]; cell membrane in a ftsX-dependent manner [PMID 23869552]
- dacA (BSU_00100): carboxypeptidase
   product: penicillin-binding protein 5, D-alanyl-D-alanine carboxypeptidase
   reaction: Preferential cleavage: (Ac)(2)-L-Lys-D-Ala-|-D-Ala (according to UniProt)
   localization: secreted (according to Swiss-Prot); membrane associated [PMID 18763711]; during vegetative growth: septal, distinct spots at periphery [PMID 14731276]
- dynA (BSU_22030): fusion of membranes
   product: dynamin-like protein
   reaction: mediates nucleotide independent membrane fusion in vitro [PMID 21205012]; causes delay of host cell lysis upon phage infection [PMID 35164550]
   cofactors: Mg(2 ) [PMID 21205012]
   localization: associated to the membrane [PMID 21205012]; membrane, forms foci at the site of septation [PMID 23060960]; forms large, almost immobile clusters on the cell membrane upon phage infection to support membrane integrity [PMID 35164550]; colocalizes with ftsZ [PMID 23249255]; highly dynamic membrane-associated protein; upon membrane damage, DynA localizes into large and static assemblies [PMID 26530236]
- ftsE (BSU_35260): control of cell wall synthesis
   product: ABC transporter (ATP-binding protein)
   reaction: necessary for the autolysin activity of cwlO [PMID 23855774]
   localization: membrane associated (via ftsX) [PMID 18573177]
- ftsX (BSU_35250): control of cell wall synthesis
   product: ABC transporter (membrane protein)
   reaction: necessary for the autolysin activity of cwlO [PMID 23855774]
   localization: cell membrane [PMID 23869552]
- glmR (BSU_34760): regulation of carbon partitioning between central metabolism and peptidoglycan biosynthesis, localization of PBP1
   product: activator of glmS activity
   reaction: GlcNAc-1P + UTP => UDP-N-acetylglucosamine [PMID 36939339]; stimulates glmS activity to facilitate the diversion of carbon from fructose-6-phosphate to peptidoglycan synthesis [PMID 32994436, 30248093]; interacts with yvcJ to facilitate genetic transformation [PMID 32994436]
   effectors: binds UDP-GlcNAc [PMID 28646159], this prevents the interaction with glmS and stimulates interaction with yvcJ [PMID 32994436, 30248093]
   localization: localized as a helical-like pattern [PMID 25012659, 21320184]
- guaA (BSU_06360): biosynthesis of GMP
   product: GMP synthetase (glutamine-hydrolysing)
   EC: 6.3.5.2
   reaction: ATP + H2O + L-glutamine + XMP => AMP + diphosphate + GMP + 2 H+ + L-glutamate (according to UniProt)
   effectors: the enzyme is inhibited by guanosine tetraphosphate (stringent response) [PMID 409404]
- ltaS (BSU_07710): biosynthesis of lipoteichoic acid
   product: major lipoteichoic acid synthase
   EC: 2.7.8.-
   cofactors: Mn(2+) [PMID 37794032]
   modification: phosphorylated on Thr-297 [PMID 19229300]; can be phosphorylated by prkC in vitro [PMID 30478337]
   localization: cell membrane, at the septum of the cell [PMID 15743965]; extracellular (signal peptide) [PMID 18957862]
- lytE (BSU_09420): major autolysin, cell elongation and separation
   product: cell wall hydrolase (major autolysin),endopeptidase-type autolysin
   EC: 3.4.-.-
   reaction: cleaves the peptide bond between D-Glu (position 2 in the peptioglycan peptide) and m-diamino pimelic acid (position 3) [PMID 18266855]; degradation of gamma-polyglutamic acid [PMID 29458655]
   effectors: activity requires functional mreB and mreBH [PMID 23869552, 16950129]; both enzymatic activities are inhibited by interaction with iseA [PMID 29458655]; activity is inhibited by Mg2+ [PMID 35064120]
   localization: binds the cell wall [PMID 21261835]; localizes to cell septa, poles and lateral sidewall of the cell (via the N-terminal domain) [PMID 22139507]; localization to lateral cell wall depends on the interaction with mreBH [PMID 23869552]
- mbl (BSU_36410): cell shape determination
   product: mreB-like protein
   reaction: forms helical filaments in a heterologous system [PMID 21091501]; required for cwlO activity [PMID 23869552]
   localization: during logarithmic growth, mbl forms discrete patches that move processively along peripheral tracks perpendicular to the cell axis [PMID 21636744]; forms transverse bands as cells enter the stationary phase [PMID 21636744]; close to the inner surface of the cytoplasmic membrane [PMID 16950129]; reports on helical structures formed by Mbl [PMID 16950129, 20566861] seem to be misinterpretation of data [PMID 21636744]; Mbl patch speed depends on the growth rate, the faster growth, the higher the patch speed [PMID 28589952]
   essential: yes
- minJ (BSU_35220): cell division site selection
   product: topological determinant of cell division
   reaction: The Min system prevents minicell formation adjacent to recently completed division sites by promoting the disassembly of the cytokinetic ring, thereby ensuring that cell division occurs only once per cell cycle  [PMID 20352045]; required for oriC placement during spore development [PMID 27059541]
   localization: forms rings at the division septum [PMID 22108385]; cell membrane [PMID 23264578]
- mreB (BSU_28030): cell shape determination
   product: cell shape-determining protein
   reaction: forms straight filaments in a heterologous system [PMID 21091501]; polymerizes in the presence of millimolar divalent cations, binds and hydrolyzes GTP and ATP [PMID 19117023]; involved in the organization of 29 DNA replication machinery in peripheral helix-like structures [PMID 22420858]; required for lytE activity [PMID 23869552]
   modification: acetylated at Lys-240, this is important for restricting cell wall growth and cell diameter [PMID 27376153]
   localization: during logarithmic growth, mreB forms discrete patches that move processively along peripheral tracks perpendicular to the cell axis [PMID 21636744]; forms transverse bands as cells enter the stationary phase [PMID 21636744]; forms antiparallel double filaments [PMID 24843005]; close to the inner surface of the cytoplasmic membrane [PMID 16950129]; reports on helical structures formed by MreB [PMID 16950129, 20566861] seem to be misinterpretation of data [PMID 21636744]; normal localization depends on the presence of glucolipids, mreB forms irregular clusters in an ugtP mutant [PMID 22362028]; during stationary phase: delocalized in the cytoplasm [PMID 26091431]; during development of genetic competence: co-localizes with polar clusters of the late competence protein comGA (comGA sequesters mreB) [PMID 26091431]; MreB patch speed depends on the growth rate, the faster growth, the higher the patch speed [PMID 28589952]; MreB filament intensity increases with the growth rate and depends on the abundance of lipid II and murAA due to increased rodZ phosphorylation by prkC [PMID 36797487]
   essential: yes
- mreBH (BSU_14470): cell shape determation
   product: cell shape-determining protein
   reaction: forms ring-shaped filaments in a heterologous system [PMID 21091501]; required for the activity of lytE [PMID 23869552, 16950129]
   localization: during logarithmic growth, mreBH forms discrete patches thst move processively along peripheral tracks perpendicular to the cell axis [PMID 21636744]; forms transverse bands as cells enter the stationary phase [PMID 21636744]; close to the inner surface of the cytoplasmic membrane [PMID 16950129]; reports on helical structures formed by MreBH [PMID 16950129, 20566861] seem to be misinterpretation of data [PMID 21636744]; normal localization depends on the presence of glucolipids, mreB forms irregular clusters in an ugtP mutant [PMID 22362028]
- mreC (BSU_28020): cell shape determation
   product: cell shape-determining protein
   reaction: None/ structural protein
   localization: trans-membrane protein [PMID 21636744, 16101995]; during logarithmic growth, mreD forms discrete patches thst move processively along peripheral tracks perpendicular to the cell axis [PMID 21636744]; forms transverse bands as cells enter the stationary phase [PMID 21636744]; reports on helical structures formed by MreC [PMID 16101995, 20566861] seem to be misinterpretation of data [PMID 21636744]
   essential: yes
- mreD (BSU_28010): cell shape determation
   product: cell shape-determining protein
   reaction: None/ structural
   localization: trans-membrane protein [PMID 21636744]; during logarithmic growth, mreD forms discrete patches that move processively along peripheral tracks perpendicular to the cell axis [PMID 21636744]; forms transverse bands as cells enter the stationary phase [PMID 21636744]; reports on helical structures formed by MreD [PMID 20566861] seem to be misinterpretation of data [PMID 21636744]
   essential: yes
- murB (BSU_15230): peptidoglycan precursor biosynthesis
   product: UDP-N-acetylenolpyruvoylglucosamine reductase
   EC: 1.1.1.158
   reaction: NADP+ + UDP-N-acetyl-α-D-muramate => H+ + NADPH + UDP-N-acetyl-3-O-(1-carboxyvinyl)-α-D-glucosamine (according to UniProt)
   cofactors: FAD (according to UniProt)
   localization: forms banded patterns along the length of the cell, this pattern formation depends on mreB [PMID 20233306]
   essential: yes
- panD (BSU_22410): biosynthesis of coenzyme A
   product: L-aspartate-α-decarboxylase
   EC: 4.1.1.11
   reaction: H+ + L-aspartate => beta-alanine + CO2 [PMID 36341775]
   modification: autocleavage between Gly-24 and Ser-25 to yield the active pyruvyl cofactor that catalyzes decarboxylation [PMID 30073608]
- pbpA (BSU_25000): formation of a rod-shaped peptidoglycan cell wall, spore outgrowth
   product: penicillin-binding protein PBP 2A
   reaction: required for cell wall synthesis during cell elongation [PMID 12896990]; driver of mreB dynamics [PMID 21636744, 21636745]; transpeptidase activity [PMID 33709487]
   localization: extracellular (signal peptide) [PMID 18957862]; during vegetative growth: evenly distributed along the membrane [PMID 14731276]; localization depends on the availability of peptidoglyan precursors (lipid II) [PMID 23895585]
- ponA (BSU_22320): bifunctional glucosyltransferase/ transpeptidase, polymerizes and cross-links peptidoglycan
   product: penicillin-binding protein 1A/1B, member of the divisome
   reaction: [GlcNAc-(1→4)-Mur2Ac(oyl-L-Ala-γ-D-Glu-L-Lys-D-Ala-D-Ala)](n)-diphospho-di-trans,octa-cis-undecaprenol + β-D-GlcNAc-(1→4)-Mur2Ac(oyl-L-Ala-γ-D-Glu-L-Lys-D-Ala-D-Ala)-diphospho-di-trans,octa-cis-undecaprenol => [GlcNAc-(1→4)-Mur2Ac(oyl-L-Ala-γ-D-Glu-L-Lys-D-Ala-D-Ala)](n+1)-diphospho-di-trans-octa-cis-undecaprenol + di-trans,octa-cis-undecaprenyl diphosphate + H+ (according to UniProt); Preferential cleavage: (Ac)(2)-L-Lys-D-Ala-|-D-Ala. Also transpeptidation of peptidyl-alanyl moieties that are N-acyl substituents of D-alanine (according to UniProt); contributes to the control of cell diameter (cell diameter increases with PonA levels), acts antogonistically to the Rod complex [PMID 31086310]
   localization: membrane associated [PMID 18763711]; anchored to the membrane, the major part is exposed to the outside (according to UniProt); localizes to the spore septum during sporulation [PMID 15758244, 15262952]; during vegetative growth: septal, low flourescence at periphery [PMID 14731276]; localizes to the vegetative septum [PMID 15262952], this depends on glmR [PMID 21320184]
- ptsH (BSU_13900): PTS-dependent sugar transport and carbon catabolite repression
   product: histidine-containing phosphocarrier protein HPr of the PTS
   EC: 2.7.11.-
   modification: transient phosphorylation by Enzyme I of the PTS on His-15; regulatory phosphorylation on Ser-46 by hprK [PMID 2507315]; an extensive study on in vivo HPr phosphorylation can be found in Singh et al. (2008) [PMID 18757537]; weak phosphorylation on Ser-12 [PMID 17218307]; in vitro phosphorylated by prkC on Ser-12 [PMID 20389117]
- pyk (BSU_29180): catabolic enzyme in glycolysis, control of DNA replication
   product: pyruvate kinase
   EC: 2.7.1.40
   reaction: ADP + PEP → ATP + pyruvate [PMID 39998177]; GDP + PEP → GTP + pyruvate [PMID 39998177]; UDP + PEP → UTP + pyruvate [PMID 39998177]; CDP + PEP → CTP + pyruvate [PMID 39998177]; The reaction is irreversible under physiological conditions
   cofactors: Mg2+, K+
   effectors: activated by PEP (Hill Coefficient 1,8) [PMID 4623707] [PMID 3711058]; allosterically activated by AMP, this requires the extra C-terminal domain [PMID 39873491, 3711058]; activation by r5p and ADP, this requires the extra C-terminal domain [PMID 39873491, 3711058]; inhibition by ADP and fructose-1,6-bisphosphate in high concentrations; and ATP, this requires the extra C-terminal domain [PMID 39873491, 3711058]
   modification: phosphorylation on Ser36 [PMID 17218307], [PMID 16493705], phosphorylation on Ser536 or Ser546 [PMID 17726680], please note that the Ser is not on position 536 but rather at 538
   localization: cytoplasm [PMID 16479537]
- rodA (BSU_38120): control of cell shape and elongation
   product: SEDS family peptidoglycan glycosyltransferase
   reaction: principal peptidoglycan glycosyltransferase of the elongasome [PMID 27525505]; [GlcNAc-(1→4)-Mur2Ac(oyl-L-Ala-γ-D-Glu-L-Lys-D-Ala-D-Ala)](n)-diphospho-di-trans,octa-cis-undecaprenol + β-D-GlcNAc-(1→4)-Mur2Ac(oyl-L-Ala-γ-D-Glu-L-Lys-D-Ala-D-Ala)-diphospho-di-trans,octa-cis-undecaprenol => [GlcNAc-(1→4)-Mur2Ac(oyl-L-Ala-γ-D-Glu-L-Lys-D-Ala-D-Ala)](n+1)-diphospho-di-trans-octa-cis-undecaprenol + di-trans,octa-cis-undecaprenyl diphosphate + H+ (according to UniProt)
   localization: integral membrane protein [PMID 21636744]; forms circumferentially moving patches [PMID 21636744]; localization depends on mreB [PMID 26679002]
   essential: yes
- rodZ (BSU_16910): septum positioning during vegetative growth
   product: morphogenic protein
   reaction: the presence of rodZ-P results in increased mreB filament density and growth rate [PMID 36797487]
   modification: phosphorylation by prkC in response to lipid II abundance [PMID 36797487]
   localization: membrane protein (according to UniProt)
   essential: yes
- rpeA (BSU_15790): pentose phosphate pathway
   product: ribulose 5-phosphate 3-epimerase
   EC: 5.1.3.1
   reaction: D-ribulose 5-phosphate => D-xylulose 5-phosphate (according to UniProt)
- tagA (BSU_35750): biosynthesis of teichoic acid
   product: UDP-N-acetyl-D-mannosamine transferase
   EC: 2.4.1.187
   reaction: N-acetyl-α-D-glucosaminyl-1-diphospho-di-trans,octa-cis-undecaprenol + UDP-N-acetyl-α-D-mannosamine => H+ + N-acetyl-β-D-mannosaminyl-(1→4)-N-acetyl-α-D-glucosaminyl di-trans,octa-cis-undecaprenyl diphosphate + UDP (according to UniProt)
   localization: secreted (according to Swiss-Prot)
   essential: yes
- tagO (BSU_35530): biosynthesis of teichoic acid
   product: undecaprenyl-phosphate-GlcNAc-1-phosphate transferase
   EC: 2.7.8.33
   reaction: di-trans,octa-cis-undecaprenyl phosphate + UDP-N-acetyl-α-D-glucosamine => N-acetyl-α-D-glucosaminyl-1-diphospho-di-trans,octa-cis-undecaprenol + UMP (according to UniProt)
   localization: cell membrane (according to UniProt)
   essential: yes
- tseB (BSU_22380): control of PBP 2A
   product: regulator of PBP 2A
   localization: cell membrane(according to UniProt)
- ugtP (BSU_21920): synthesis of glucolipids and anchoring of lipoteichoic acid, inhibition of ftsZ assembly
   product: UDP-glucose diacylglycerol glucosyltransferase
   EC: 2.4.1.315
   reaction: 1,2-diacyl-3-O-(β-D-glucopyranosyl)-sn-glycerol + UDP-α-D-glucose => 1,2-diacyl-3-O-(β-D-Glc-(1→6)-β-D-Glc)-sn-glycerol + H+ + UDP (according to UniProt); 1,2-diacyl-3-O-(β-D-Glc-(1→6)-β-D-Glc)-sn-glycerol + UDP-α-D-glucose => 1,2-diacyl-3-O-(β-D-Glc-(1→6)-β-D-Glc-(1→6)-β-D-Glc)-sn-glycerol + H+ + UDP (according to UniProt); 1,2-diacyl-sn-glycerol + UDP-α-D-glucose => 1,2-diacyl-3-O-(β-D-glucopyranosyl)-sn-glycerol + H+ + UDP (according to UniProt); the interaction with ftsZ results in inhibition of cell division and an increase of cell size [PMID 22931116]
   effectors: oligomerization of ugtP is inhibited by UDP-Glc and by interaction with ftsZ [PMID 22931116]; the amounts of ugtP are reduced about threefold during growth with poor carbon sources due to clpP-dependent degradation (this requires most likely clpX as the chaperone, but clpC and clpE are also effective) [PMID 29625553]
   localization: membrane-bound protein, self-assembles into tightly wound spirals in vitro [PMID 17662947]; under nutrient rich conditions (increased concentration of UDP-Glc): throughout the cell, concentrated at the cell poles and/or the cytokinetic ring, interaction with ftsZ [PMID 22931116]; under nutrient poor conditions: forms punctate foci (oligomers), no interaction with ftsZ [PMID 22931116]
- yaaA (BSU_00030): assembly of the 50S subunit of the ribosome
   product: ribosome assembly factor
- ybzH (BSU_01889): unknown
   product: putative transcriptional regulator (ArsR family)
- yfnI (BSU_07260): biosynthesis of lipoteichoic acid
   product: minor lipoteichoic acid synthetase
   modification: phosphorylation on (Thr-311 OR Ser-312) [PMID 17218307]; can be phosphorylated by prkC on Thr-297 in vitro [PMID 30478337]
   localization: extracellular (signal peptide) [PMID 18957862]
- yqgS (BSU_24840): biosynthesis of lipoteichoic acid
   product: minor lipoteichoic acid synthase
   modification: can be phosphorylated by prkC in vitro [PMID 30478337]
   localization: localizes to the division septum [PMID 19229300]
- yubA (BSU_31160): may control cell wall synthesis by the penicillin-binding proteins
   product: similar to coordinator of zonal elongation
   localization: cell membrane (according to UniProt)
- yueF (BSU_31800): may control cell wall synthesis by the penicillin-binding proteins
   product: similar to coordinator of zonal elongation
   localization: cell membrane (according to UniProt)

Parent categories: Cellular processes > Cell envelope and cell division
